Left side:
- 1-propanol [propan-1-ol]: CHEBI:28831; formula C3H8O, charge 0; SMILES CCCO
- NADP(+) [NADP(3−)]: CHEBI:58349; formula C21H25N7O17P3, charge -3; SMILES NC(=O)c1ccc[n+]([C@@H]2O[C@H](COP(=O)([O-])OP(=O)([O-])OC[C@H]3O[C@@H](n4cnc5c(N)ncnc54)[C@H](OP(=O)([O-])[O-])[C@@H]3O)[C@@H](O)[C@H]2O)c1
Right side:
- propanal: CHEBI:17153; formula C3H6O, charge 0; SMILES CCC=O
- NADPH [NADPH(4−)]: CHEBI:57783; formula C21H26N7O17P3, charge -4; SMILES NC(=O)C1=CN([C@@H]2O[C@H](COP(=O)([O-])OP(=O)([O-])OC[C@H]3O[C@@H](n4cnc5c(N)ncnc54)[C@H](OP(=O)([O-])[O-])[C@@H]3O)[C@@H](O)[C@H]2O)C=CC1
- H(+) [hydron]: CHEBI:15378; formula H, charge 1; SMILES [H+]
Reaction SMILES (left to right): CCCO.NC(=O)C1=CC=C[N+]([C@@H]2O[C@H](COP(=O)([O-])OP(=O)([O-])OC[C@H]3O[C@@H](N4C=NC5=C4N=CN=C5N)[C@H](OP(=O)([O-])[O-])[C@@H]3O)[C@@H](O)[C@H]2O)=C1>>[H]C(=O)CC.NC(=O)C1=CN([C@@H]2O[C@H](COP(=O)([O-])OP(=O)([O-])OC[C@H]3O[C@@H](N4C=NC5=C4N=CN=C5N)[C@H](OP(=O)([O-])[O-])[C@@H]3O)[C@@H](O)[C@H]2O)C=CC1.[H+]
Status: approved, chemically balanced.

Enzymes curated in Swiss-Prot (2 proteins, 2 organisms):
- Arabidopsis thaliana (Mouse-ear cress): AKR4C9, NADPH-dependent aldo-keto reductase, chloroplastic (Q0PGJ6; physiological direction right-to-left; experimental; PMID:21169366)
- Escherichia coli (strain K12): yqhD, NADPH-dependent aldehyde reductase YqhD (Q46856; experimental; PMID:15327949, PMID:18211903)

Literature: PMID:21169366

These participants make up RHEA:64712: 1-propanol + NADP(+) = propanal + NADPH + H(+)
Gene Ontology function: GO:0008106 alcohol dehydrogenase (NADP+) activity
Specific form of: a primary alcohol + NADP(+) = an aldehyde + NADPH + H(+) (RHEA:15937)
